MNXR205053: reaction in the MetaNetX namespace

Reaction: (6Z,9Z,12Z,15Z,18Z,21Z)-tetracosahexaenoyl-CoA + H2O = H(+) + CoA + (6Z,9Z,12Z,15Z,18Z,21Z)-tetracosahexaenoate
Mass and charge balanced.
Compounds:
- (6Z,9Z,12Z,15Z,18Z,21Z)-tetracosahexaenoyl-CoA (MNXM1104667; chebi:74086), C45H66N7O17P3S, charge -4, SMILES CC/C=C\C/C=C\C/C=C\C/C=C\C/C=C\C/C=C\CCCCC(=O)SCCNC(=O)CCNC(=O)[C@H](O)C(C)(C)COP(=O)([O-])OP(=O)([O-])OC[C@H]1O[C@@H](N2C=NC3=C2N=CN=C3N)[C@H](O)[C@@H]1OP(=O)([O-])[O-]
- H2O (WATER; mnx:WATER), H2O, charge 0, SMILES [H]O[H]
- H(+) (MNXM1; mnx:PROTON), H, charge 1, SMILES [H+]
- CoA (MNXM727276; chebi:57287), C21H32N7O16P3S, charge -4, SMILES CC(C)(COP(=O)([O-])OP(=O)([O-])OC[C@H]1O[C@@H](N2C=NC3=C2N=CN=C3N)[C@H](O)[C@@H]1OP(=O)([O-])[O-])[C@@H](O)C(=O)NCCC(=O)NCCS
- (6Z,9Z,12Z,15Z,18Z,21Z)-tetracosahexaenoate (MNXM739437; chebi:77202), C24H35O2, charge -1, SMILES CC/C=C\C/C=C\C/C=C\C/C=C\C/C=C\C/C=C\CCCCC(=O)[O-]

The same reaction in each source database:
- VMH HMR_0374: Water + tetracosahexaenoyl coenzyme A => h + Coenzyme A + tetracosahexaenoic acid, n-3
